Relations of Homo sapiens ANGPTL2 in Comparative Toxicogenomics Database, through Pathway Commons
Pathway Commons computed the links between genes from records about chemicals. Many just mean that two genes share a chemical or a treatment in the cited papers.

ANGPTL2 has its expression controlled by TGFB1 [PMID 30165855].
ANGPTL2 is affected by (+)-catechin [PMID 24763279]; 17beta-estradiol [PMID 17404688, 30165855]; 3-methylcholanthrene [PMID 20348232]; CGP 52608 [PMID 28238834]; Dasatinib [PMID 20579391]; Resveratrol [PMID 23557933]; Rosiglitazone [PMID 20847119]; aflatoxin B1 [PMID 21641981, 30157460]; aristolochic acid A [PMID 33212167]; atrazine [PMID 22378314]; benzo[a]pyrene [PMID 26238291, 27901495]; bisphenol A [PMID 29275510, 31601247, 32370801]; cyclosporin A [PMID 22147139]; cytarabine [PMID 21198554]; deguelin [PMID 33512557]; disodium selenite [PMID 18175754]; doxorubicin [PMID 29803840]; fulvestrant [PMID 31601247]; iron dichloride [PMID 35984750]; malathion [PMID 37047231]; paracetamol [PMID 21420995, 33387578]; pioglitazone [PMID 20847119]; progesterone [PMID 17404688]; raloxifene hydrochloride [PMID 14699072]; rotenone [PMID 29955902].
ANGPTL2 is affected by sunitinib [PMID 31533062]; tamoxifen [PMID 14699072]; temozolomide [PMID 31758290]; tert-butyl hydroperoxide [PMID 15003993, 20847119]; triclosan [PMID 30510588]; tris(2-butoxyethyl) phosphate [PMID 29024780]; troglitazone [PMID 20847119]; urethane [PMID 28818685]; valproic acid [PMID 15901671, 25979313, 28001369].
ANGPTL2 is in a complex with AHR; RORA.